Pathway figure: dCTP and dUDP pathways for de novo synthesis of dUMP
Paper: The Deoxycytidine Pathway for Thymidylate Synthesis in Escherichia coli . Bernard Weiss. J Bacteriol. 2007 Nov;189(21):7922-7926. PMC2168750, F1

Caption: dCTP and dUDP pathways for de novo synthesis of dUMP. The major (dCTP) pathway is shown with bold arrows. The genes and their products are as follows: dcd, dCTP deaminase; dut, dUTPase (dUTP pyrophosphohydrolase); ndk, nucleoside diphosphate kinase; nrdAB, ribonucleoside diphosphate reductase; pykA, pyruvate kinase I; and pykF, pyruvate kinase II. Abbreviations: (d)NDP and (d)NTP, any ribo- or deoxyribonucleoside diphosphate and triphosphate, respectively; PEP, phosphoenolpyruvate.
